References for The TMEM65 Na+/Ca2+ Exchanger (TMEM65-NCX) Family (TC 2.A.136)
============================================================

Nazli, A., A. Safdar, A. Saleem, M. Akhtar, L.I. Brady, J. Schwartzentruber, and M.A. Tarnopolsky. (2017). A mutation in the TMEM65 gene results in mitochondrial myopathy with severe neurological manifestations. Eur J Hum Genet 25: 744-751.
Teng, A.C.T., L. Gu, M. Di Paola, R. Lakin, Z.J. Williams, A. Au, W. Chen, N.I. Callaghan, F.H. Zadeh, Y.Q. Zhou, M. Fatah, D. Chatterjee, L.J. Jourdan, J. Liu, C.A. Simmons, T. Kislinger, C.M. Yip, P.H. Backx, R.G. Gourdie, R.M. Hamilton, and A.O. Gramolini. (2022). Tmem65 is critical for the structure and function of the intercalated discs in mouse hearts. Nat Commun 13: 6166.
Zhang, J.L., Y.C. Chang, P.H. Lai, H.I. Yeh, C.W. Tsai, Y.L. Huang, T.Y. Liu, I.C. Lee, N. Foulon, Y. Xu, B. Rao, H.M. Shih, Y.C. Tu, A.V. Reyes, S.L. Xu, L. Feng, and M.F. Tsai. (2025). TMEM65 functions as the mitochondrial Na/Ca exchanger. Nat. Cell Biol. 27: 1301-1310.